Pathway figure: Cigarette smoke extract enhances neutrophil elastase-induced IL-8 production via proteinase-activated receptor-2 upregulation in human bronchial epithelial cells
Paper: Cigarette smoke extract enhances neutrophil elastase-induced IL-8 production via proteinase-activated receptor-2 upregulation in human bronchial epithelial cells. Kyoung-Hee Lee, et al. Exp Mol Med. 2018 Jul;50(7):79. PMC6035212, F6
Candidate Homo sapiens genes, from OCR of the figure and alias matching: MAPK12, MAPK13, MAPK14, MAPK11, MAPK1, MAPK3, CXCL8, SLC2A1

Caption: CSE increases IL-8 production in lung epithelial cells. Released IL-8 recruits neutrophils into the lungs. Neutrophils secrete several proteases including NE. NE induces IL-8 production via the PAR2-mediated activation of ERK. CSE upregulates PAR2 through a p38-dependent pathway, which enhances NE-induced IL-8 production. A vicious cycle causing continued neutrophil accumulation and inflammation exists
